Organism: Leptospira borgpetersenii serovar Hardjo-bovis (strain JB197)

Member: Bifunctional protein FolD, gene folD (LBJ_1651), UniProt Q04SB2, EC 1.5.1.5, 3.5.4.9
  (6R)-5,10-methylene-5,6,7,8-tetrahydrofolate + NADP(+) = (6R)-5,10-methenyltetrahydrofolate + NADPH [RHEA:22812]
  (6R)-5,10-methenyltetrahydrofolate + H2O = (6R)-10-formyltetrahydrofolate + H(+) [RHEA:23700]
  Function: Catalyzes the oxidation of 5,10-methylenetetrahydrofolate to 5,10-methenyltetrahydrofolate and then the hydrolysis of 5,10-methenyltetrahydrofolate to 10-formyltetrahydrofolate.
  Evidence for the pathway: by sequence model
Member: Serine hydroxymethyltransferase, gene glyA (LBJ_2130), UniProt Q04R46, EC 2.1.2.1
  (6R)-5,10-methylene-5,6,7,8-tetrahydrofolate + glycine + H2O = (6S)-5,6,7,8-tetrahydrofolate + L-serine [RHEA:15481]
  Cofactors: pyridoxal 5'-phosphate
  Location: Cytoplasm
  Function: Catalyzes the reversible interconversion of serine and glycine with tetrahydrofolate (THF) serving as the one-carbon carrier. This reaction serves as the major source of one-carbon groups required for the biosynthesis of purines, thymidylate, methionine, and other important biomolecules. Also exhibits THF-independent aldolase activity toward beta-hydroxyamino acids, producing glycine and aldehydes, via a retro-aldol mechanism.
  Evidence for the pathway: by sequence model

Pathway: tetrahydrofolate interconversion (one-carbon metabolism) in Leptospira borgpetersenii serovar Hardjo-bovis (strain JB197).
